MNXR120556: N3-fumaroyl-L-2,3-diaminopropanoate:L-glutamine amido-ligase (AMP-forming)

Reaction: diphosphate (MNXM11) + N(3)-fumaramoyl-(S)-2,3-diaminopropanoate (MNXM145671) + H(+) (MNXM1) + AMP (MNXM728294) + L-glutamate (MNXM741173) = L-glutamine (MNXM37) + ATP (MNXM3) + N(3)-fumaroyl-(S)-2,3-diaminopropanoate (MNXM64057) + H2O (WATER)
Mass and charge balanced.
Compounds:
- diphosphate (MNXM11; chebi:33019), HO7P2, charge -3, SMILES [H]OP(=O)([O-])OP(=O)([O-])[O-]
- N(3)-fumaramoyl-(S)-2,3-diaminopropanoate (MNXM145671; chebi:84331), C7H11N3O4, charge 0, SMILES NC(=O)/C=C/C(=O)NC[C@H]([NH3+])C(=O)[O-]
- H(+) (MNXM1; mnx:PROTON), H, charge 1, SMILES [H+]
- AMP (MNXM728294; chebi:456215), C10H12N5O7P, charge -2, SMILES NC1=NC=NC2=C1N=CN2[C@@H]1O[C@H](COP(=O)([O-])[O-])[C@@H](O)[C@H]1O
- L-glutamate (MNXM741173; chebi:29985), C5H8NO4, charge -1, SMILES [NH3+][C@@H](CCC(=O)[O-])C(=O)[O-]
- L-glutamine (MNXM37; chebi:58359), C5H10N2O3, charge 0, SMILES NC(=O)CC[C@H]([NH3+])C(=O)[O-]
- ATP (MNXM3; chebi:30616), C10H12N5O13P3, charge -4, SMILES NC1=NC=NC2=C1N=CN2[C@@H]1O[C@H](COP(=O)([O-])OP(=O)([O-])OP(=O)([O-])[O-])[C@@H](O)[C@H]1O
- N(3)-fumaroyl-(S)-2,3-diaminopropanoate (MNXM64057; chebi:84330), C7H9N2O5, charge -1, SMILES [NH3+][C@@H](CNC(=O)/C=C/C(=O)[O-])C(=O)[O-]
- H2O (WATER; mnx:WATER), H2O, charge 0, SMILES [H]O[H]
EC numbers: 6.3.5.-

The same reaction in each source database:
- KEGG R12352 (N3-fumaroyl-L-2,3-diaminopropanoate:L-glutamine amido-ligase (AMP-forming)): N3-Fumaroyl-L-2,3-diaminopropanoate + L-Glutamine + ATP + H2O <=> 3-{[(2E)-4-Amino-4-oxobut-2-enoyl]amino}-L-alanine + L-Glutamate + AMP + Diphosphate
- MetaCyc RXN-16985: N-3-fumaroyl-L-2,3-diaminopropanoate + L-glutamine + ATP + H2O => N-3-fumaramoyl-L-2,3-diaminopropanoate + L-glutamate + AMP + diphosphate + H+
- ModelSEED rxn45084: H2O + ATP + L-Glutamine + N3-fumaramoyl-L-2,3-diaminopropanoate = PPi + AMP + L-Glutamate + 2 H+ + 3-{[(2E)-4-amino-4-oxobut-2-enoyl]amino}-L-alanine
